Pathway figure: Armillaria mellea Symbiosis Drives Metabolomic and Transcriptomic Changes in Polyporus umbellatus Sclerotia
Paper: Armillaria mellea Symbiosis Drives Metabolomic and Transcriptomic Changes in Polyporus umbellatus Sclerotia. Yong-Mei Xing, et al. Front Microbiol. 2021;12:792530. PMC8851056, F3

Caption: Ergosterol biosynthetic pathway. The ergosterol biosynthetic pathway from Terpenoid backbone to ergosterol has been shown. The words in red represent DEGs up-regulated in the QR group, compared to that of the control group.
